iHN637: genome-scale metabolic model of Clostridium ljungdahlii DSM 13528
A model in the BiGG Models knowledgebase.

The model has 785 reactions, 698 metabolites and 637 genes. Metabolites by compartment: cytosol 603, extracellular space 95.

Subsystems (reactions, genes):
- Extracellular exchange: 95, 0
- Transport: 75, 93
- Reactions with no subsystem: 57, 59
- Vitamins & Cofactor Biosynthesis: 56, 43
- Glycerophospholipid Metabolism: 55, 11
- Fatty Acid  Biosynthesis: 53, 12
- Nucleotide Metabolism: 27, 8
- Purine metabolism: 26, 36
- Arginine and Proline Metabolism: 18, 17
- Alanine, aspartate and glutamate metabolism: 17, 24
- Glycolysis: 16, 16
- Cell Envelope Biosynthesis: 16, 11
- Phenylalanine, tyrosine and tryptophan biosynthesis: 15, 17
- Cysteine and Methionine Metabolism: 14, 12
- Histidine metabolism: 14, 16
- Pyrimidine metabolism: 13, 15
- Valine, leucine and isoleucine biosynthesis: 12, 15
- Amino Acid Metabolism: 12, 9
- SOB reactions: 11, 5
- TCA Cycle: 10, 19
- Lysine Biosynthesis: 10, 14
- Pantothenate and CoA biosynthesis: 9, 5
- Peptidoglycan Biosynthesis: 9, 14
- Central Metabolism: 8, 11
- Wood Ljungadhl Pathway: 8, 20
- Glycine, serine and threonine metabolism: 8, 12
- Pentose and Glucuronate Interconversions: 7, 7
- Ubiquinone and other terpenoid-quinone biosynthesis: 7, 6
- Porphyrin and chlorophyll metabolism: 7, 7
- Amino sugar and nucleotide sugar metabolism: 6, 6
- Fructose and Mannose Metabolism: 6, 7
- Folate Biosynthesis: 5, 3
- Nitrate Reduction Pathway: 5, 9
- Phenylalanine Metabolism: 4, 4
- Alternate Carbon Metabolism: 4, 6
- Nucleotide Salvage Pathway: 4, 1
- Glyoxylate and dicarboxylate metabolism: 4, 11
- Polyketide sugar unit biosynthesis: 4, 8
- Pentose Phosphate Pathway: 4, 7
- Energy Metabolism: 4, 20
- Pyruvate Metabolism: 4, 10
- Folate biosynthesis: 3, 4
- Arginine and proline metabolism: 3, 2
- Pentose phosphate pathway: 3, 4
- Aminoacyl-tRNA biosynthesis: 3, 3
- Nicotinate and Nicotinamide Metabolism: 3, 4
- Porphyrin and Chlorophyll Metabolism: 3, 2
- Phenylalanine Tyrosine Tryptophan Biosynthesis: 3, 2
- Biomass and maintenance functions: 2, 0
- Intracellular demand: 2, 0
- Sulfur Metabolism: 2, 0
- Teichoic acid biosynthesis: 2, 0
- Fatty Acid Metabolism: 2, 1
- Thiamine Metabolism: 2, 4
- Nucelotide Metabolism: 2, 2
- Valine, leucine and isoleucine degradation: 1, 4
- Riboflavin Metabolism: 1, 1
- Nitrogen Metabolism: 1, 6
- Other: 1, 0
- Oxidative phosphorylation: 1, 2
- Glycerol Metabolism: 1, 1
- Glycerolipid Metabolism: 1, 1
- Glycine and Serine Metabolism: 1, 2
- Methionine Metabolism: 1, 1
- Selenocompound metabolism: 1, 2
- Terpenoid backbone biosynthesis: 1, 2

Biomass reaction Clostridium ljungdahlii biomass objective function (iAF1xxx) - WT - with 46.666 GAM estimate: 0.000223 10-Formyltetrahydrofolate [cytosol] + 0.000223 5-Methyltetrahydrofolate [cytosol] + 0.000279 Acetyl-CoA [cytosol] + 0.000223 Adenosylcobalamin [cytosol] + 0.385133 L-Alanine [cytosol] + 0.000223 S-Adenosyl-L-methionine [cytosol] + 0.221767 L-Arginine [cytosol] + 0.180728 L-Asparagine [cytosol] + 0.180728 L-Aspartate [cytosol] + 46.719 ATP [cytosol] + 2e-06 Biotin [cytosol] + 0.005098 Calcium [cytosol] + 0.000223 Chorismate [cytosol] + 0.005098 Chloride [cytosol] + 0.002669 Cardiolipin (tetratetradecanoyl, n-C14:0) [cytosol] + 0.008057 Cardiolipin (tetrahexadecanoyl, n-C16:0) [cytosol] + 0.011798 Cardiolipin (tetrahexadec-9-enoyl, n-C16:1) [cytosol] + 0.000471 Cardiolipin (tetraoctadec-11-enoyl, n-C18:1) [cytosol] + 0.000167 Coenzyme A [cytosol] + 2.5e-05 Co2+ [cytosol] + 0.040484 CTP [cytosol] + 0.000694 Copper [cytosol] + 0.068661 L-Cysteine [cytosol] + 0.029167 DATP [cytosol] + 0.013104 DCTP [cytosol] + 0.013104 DGTP [cytosol] + 0.029167 DTTP [cytosol] + 0.000223 Flavin adenine dinucleotide oxidized [cytosol] + 0.013822 Fe2+ [cytosol] + 0.197302 L-Glutamine [cytosol] + 0.197302 L-Glutamate [cytosol] + 0.459319 Glycine [cytosol] + 0.065225 GTP [cytosol] + 42.656 H2O [cytosol] + 0.071028 L-Histidine [cytosol] + 0.217821 L-Isoleucine [cytosol] + 0.191179 Potassium [cytosol] + 0.337781 L-Leucine [cytosol] + 0.257282 L-Lysine [cytosol] + 3.1e-05 Malonyl CoA [cytosol] + 0.115224 L-Methionine [cytosol] + 0.008496 Magnesium [cytosol] + 0.000223 5,10-Methylenetetrahydrofolate [cytosol] + 0.000677 Manganese [cytosol] + 7e-06 Molybdate [cytosol] + 0.006457 Two linked disacharide tetrapeptide murein units (uncrosslinked, middle of chain) [extracellular space] + 0.006538 Two disacharide linked murein units, tetrapeptide corsslinked tetrapeptide (A2pm->D-ala) (middle of chain) [extracellular space] + 0.000807 Three disacharide linked murein units (tetrapeptide crosslinked tetrapeptide (A2pm->D-ala) & tetrapeptide corsslinked tetrapeptide (A2pm->D-ala)) (middle of chain) [extracellular space] + 0.001787 Nicotinamide adenine dinucleotide [cytosol] + 4.5e-05 Nicotinamide adenine dinucleotide - reduced [cytosol] + 0.000112 Nicotinamide adenine dinucleotide phosphate [cytosol] + 0.000335 Nicotinamide adenine dinucleotide phosphate - reduced [cytosol] + 0.012745 Ammonium [cytosol] + 0.000316 Nickel [cytosol] + 0.040045 Phosphatidylethanolamine (ditetradecanoyl, n-C14:0) [cytosol] + 0.120861 Phosphatidylethanolamine (dihexadecanoyl, n-C16:0) [cytosol] + 0.176979 Phosphatidylethanolamine (dihexadec-9enoyl, n-C16:1) [cytosol] + 0.00707 Phosphatidylethanolamine (dioctadec-11-enoyl, n-C18:1) [cytosol] + 0.00961 Phosphatidylglycerol (ditetradecanoyl, n-C14:0) [cytosol] + 0.029005 Phosphatidylglycerol (dihexadecanoyl, n-C16:0) [cytosol] + 0.042474 Phosphatidylglycerol (dihexadec-9-enoyl, n-C16:1) [cytosol] + 0.001696 Phosphatidylglycerol (dioctadec-11-enoyl, n-C18:1) [cytosol] + 0.1389 L-Phenylalanine [cytosol] + 0.165733 L-Proline [cytosol] + 0.000223 Pyridoxal 5'-phosphate [cytosol] + 0.000223 Riboflavin [cytosol] + 0.161787 L-Serine [cytosol] + 0.004248 Sulfate [cytosol] + 0.015433 Glycerol teichoic acid (n=25), unlinked, D-ala (specific CL) [cytosol] + 0.000223 5,6,7,8-Tetrahydrofolate [cytosol] + 0.000223 Thiamine diphosphate [cytosol] + 0.190199 L-Threonine [cytosol] + 0.042617 L-Tryptophan [cytosol] + 0.103386 L-Tyrosine [cytosol] + 5.5e-05 Undecaprenyl diphosphate [cytosol] + 0.043698 UTP [cytosol] + 0.317261 L-Valine [cytosol] + 0.000333 Zinc [cytosol] => 46.666 ADP [cytosol] + 46.666 H+ [cytosol] + 46.6618 Phosphate [cytosol] + 0.286968 Diphosphate [cytosol]